Organism: Yersinia pestis (strain Pestoides F)

Sub-pathway: deamido-NAD(+) from nicotinate D-ribonucleotide
Step 1 of 1: Probable nicotinate-nucleotide adenylyltransferase, gene nadD (YPDSF_2646), UniProt A4TP00, EC 2.7.7.18
  nicotinate beta-D-ribonucleotide + ATP + H(+) = deamido-NAD(+) + diphosphate [RHEA:22860]
  Function: Catalyzes the reversible adenylation of nicotinate mononucleotide (NaMN) to nicotinic acid adenine dinucleotide (NaAD).
  Evidence for the pathway: by sequence model

Sub-pathway: quinolinate from iminoaspartate
Step 1 of 1: Quinolinate synthase, gene nadA (YPDSF_2569), UniProt A4TNS5, EC 2.5.1.72
  iminosuccinate + dihydroxyacetone phosphate => quinolinate + phosphate + 2 H2O + H(+) [RHEA:25888]
  Cofactors: [4Fe-4S] cluster
  Location: Cytoplasm
  Function: Catalyzes the condensation of iminoaspartate with dihydroxyacetone phosphate to form quinolinate.
  Evidence for the pathway: by sequence model

Pathway: NAD(+) biosynthesis (cofactor biosynthesis) in Yersinia pestis (strain Pestoides F).
